Pathway figure: Post-transcriptional control of mammalian clock genes
Paper: Post-transcriptional control of circadian rhythms. Shihoko Kojima, et al. J Cell Sci. 2011 Feb 1;124(3):311-320. PMC3021995, F3
Automatic matches of the figure's words to Homo sapiens gene names (unchecked): PER2, CRY1, HNRNPD

Caption: Post-transcriptional control of mammalian clock genes. (A) The regulation of Cry1 or Per2 mRNA stability by hnRNP D or I (hnD/I). During the night-time, the expression of hnRNP proteins in the cytoplasm is relatively high and more Cry1 and Per2 mRNAs are subject to degradation, leading to lower levels of mRNA (relative RNA levels depicted by curves on the left). By contrast, the level of hnRNPs is relatively low during the day; therefore, both Cry1 and Per2 mRNA can escape from the degradation caused by hnRNPs. Thus, these mRNAs become more stable, leading to higher mRNA levels. (B) Post-transcriptional and post-translational regulation of AANAT protein expression. During the night-time, hnRNP Q (hnQ) expression increases and this promotes the translation of AANAT through the interaction with IRESs. AANAT protein is phosphorylated by a PKA-mediated pathway and this prevents it from being degraded by the proteasome. Both of these post-transcriptional and post-translational regulatory steps contribute to the extreme amplitude of AANAT expression during the night. At the same time, hnRNP Q also binds to the 3′-UTR of Aanat mRNA and promotes degradation of Aanat mRNA. During the day, Aanat mRNA expression and the level of cytoplasmic hnRNP Q are low, and little or no AANAT protein is made. Melatonin is synthesized from tryptophan by four enzymatic steps, of which AANAT catalyzes the third to convert serotonin to N-acetylserotonin. The effects of hnRNP L and hnRNP R are not depicted here for simplicity. m7Gppp, 7-methylguanosine cap.
